Curated chemical-gene interactions, Comparative Toxicogenomics Database (part 12 of 14)
Organism: Mus musculus

- [Tetrachlorodibenzodioxin co-treated with the compound] results in increased expression of SENP1 mRNA (PMID 17942748)
- [Tetrachlorodibenzodioxin co-treated with the compound] results in increased expression of SENP6 mRNA (PMID 17942748)
- [Tetrachlorodibenzodioxin co-treated with the compound] results in increased expression of SERF1 mRNA (PMID 17942748)
- [Tetrachlorodibenzodioxin co-treated with the compound] results in increased expression of SERF2 mRNA (PMID 17942748)
- [Tetrachlorodibenzodioxin co-treated with the compound] results in increased expression of SERPINA1A mRNA (PMID 17942748)
- [Tetrachlorodibenzodioxin co-treated with the compound] results in increased expression of SERPINA1E mRNA (PMID 17942748)
- [Tetrachlorodibenzodioxin co-treated with the compound] results in decreased expression of SERPINA6 mRNA (PMID 17942748)
- [Tetrachlorodibenzodioxin co-treated with the compound] results in increased expression of SERPINB12 mRNA (PMID 17942748)
- [Tetrachlorodibenzodioxin co-treated with the compound] results in increased expression of SERPINB1A mRNA (PMID 17942748)
- [Tetrachlorodibenzodioxin co-treated with the compound] results in decreased expression of SERPINB5 mRNA (PMID 17942748)
- [Tetrachlorodibenzodioxin co-treated with the compound] results in increased expression of SERPINF1 mRNA (PMID 17942748)
- [Tetrachlorodibenzodioxin co-treated with the compound] results in increased expression of SERPINF2 mRNA (PMID 17942748)
- [Tetrachlorodibenzodioxin co-treated with the compound] results in decreased expression of SERPING1 mRNA (PMID 17942748)
- [Tetrachlorodibenzodioxin co-treated with the compound] results in increased expression of SERPINH1 mRNA (PMID 17942748)
- [Tetrachlorodibenzodioxin co-treated with the compound] results in increased expression of SERPINI1 mRNA (PMID 17942748)
- [Tetrachlorodibenzodioxin co-treated with the compound] results in increased expression of SERTAD1 mRNA (PMID 17942748)
- [Tetrachlorodibenzodioxin co-treated with the compound] results in increased expression of SESN1 mRNA (PMID 17942748)
- [Tetrachlorodibenzodioxin co-treated with the compound] results in increased expression of SET mRNA (PMID 17942748)
- [Tetrachlorodibenzodioxin co-treated with the compound] results in increased expression of SETDB1 mRNA (PMID 17942748)
- [Tetrachlorodibenzodioxin co-treated with the compound] results in increased expression of SF3A1 mRNA (PMID 17942748)
- [Tetrachlorodibenzodioxin co-treated with the compound] results in increased expression of SF3A3 mRNA (PMID 17942748)
- [Tetrachlorodibenzodioxin co-treated with the compound] results in increased expression of SF3B3 mRNA (PMID 17942748)
- [Tetrachlorodibenzodioxin co-treated with the compound] results in increased expression of SFN mRNA (PMID 17942748)
- [Tetrachlorodibenzodioxin co-treated with the compound] results in increased expression of SFPQ mRNA (PMID 17942748)
- [Tetrachlorodibenzodioxin co-treated with the compound] results in increased expression of SFRP2 mRNA (PMID 17942748)
- [Tetrachlorodibenzodioxin co-treated with the compound] results in increased expression of SFSWAP mRNA (PMID 17942748)
- [Tetrachlorodibenzodioxin co-treated with the compound] results in increased expression of SFTPC mRNA (PMID 17942748)
- [Tetrachlorodibenzodioxin co-treated with the compound] results in increased expression of SFTPD mRNA (PMID 17942748)
- [Tetrachlorodibenzodioxin co-treated with the compound] results in increased expression of SFXN1 mRNA (PMID 17942748)
- [Tetrachlorodibenzodioxin co-treated with the compound] results in increased expression of SGK2 mRNA (PMID 17942748)
- [Tetrachlorodibenzodioxin co-treated with the compound] results in increased expression of SH2B1 mRNA (PMID 17942748)
- [Tetrachlorodibenzodioxin co-treated with the compound] results in increased expression of SH3BGRL3 mRNA (PMID 17942748)
- [Tetrachlorodibenzodioxin co-treated with the compound] results in increased expression of SH3BP1 mRNA (PMID 17942748)
- [Tetrachlorodibenzodioxin co-treated with the compound] results in increased expression of SH3BP5 mRNA (PMID 17942748)
- [Tetrachlorodibenzodioxin co-treated with the compound] results in increased expression of SH3GL1 mRNA (PMID 17942748)
- [Tetrachlorodibenzodioxin co-treated with the compound] results in increased expression of SH3GLB1 mRNA (PMID 17942748)
- [Tetrachlorodibenzodioxin co-treated with the compound] results in increased expression of SH3GLB2 mRNA (PMID 17942748)
- [Tetrachlorodibenzodioxin co-treated with the compound] results in increased expression of SH3RF2 mRNA (PMID 17942748)
- [Tetrachlorodibenzodioxin co-treated with the compound] results in increased expression of SHMT1 mRNA (PMID 17942748)
- [Tetrachlorodibenzodioxin co-treated with the compound] results in increased expression of SIAH2 mRNA (PMID 17942748)
- [Tetrachlorodibenzodioxin co-treated with the compound] results in increased expression of SIGMAR1 mRNA (PMID 17942748)
- [Tetrachlorodibenzodioxin co-treated with the compound] results in increased expression of SIL mRNA (PMID 17942748)
- [Tetrachlorodibenzodioxin co-treated with the compound] results in increased expression of SIN3B mRNA (PMID 17942748)
- [Tetrachlorodibenzodioxin co-treated with the compound] results in increased expression of SIPA1 mRNA (PMID 17942748)
- Metformin inhibits the reaction [the compound results in decreased phosphorylation of SIRT1 protein] (PMID 34058177)
- [Tetrachlorodibenzodioxin co-treated with the compound] results in increased expression of SIRT3 mRNA (PMID 17942748)
- [Tetrachlorodibenzodioxin co-treated with the compound] results in increased expression of SKAP2 mRNA (PMID 17942748)
- [Tetrachlorodibenzodioxin co-treated with the compound] results in increased expression of SKIC2 mRNA (PMID 17942748)
- [Tetrachlorodibenzodioxin co-treated with the compound] results in increased expression of SKIL mRNA (PMID 17942748)
- [Tetrachlorodibenzodioxin co-treated with the compound] results in increased expression of SKP1 mRNA (PMID 17942748)
- [Tetrachlorodibenzodioxin co-treated with the compound] results in increased expression of SKP2 mRNA (PMID 17942748)
- [Tetrachlorodibenzodioxin co-treated with the compound] results in increased expression of SLAMF7 mRNA (PMID 17942748)
- [Tetrachlorodibenzodioxin co-treated with the compound] results in increased expression of SLBP mRNA (PMID 17942748)
- alisol B 23-acetate promotes the reaction [the compound results in decreased expression of SLC10A1 mRNA] (PMID 26040663)
- alisol B 23-acetate promotes the reaction [the compound results in decreased expression of SLC10A1 protein] (PMID 26040663)
- [the compound co-treated with Metformin] results in decreased expression of SLC10A1 mRNA (PMID 34058177)
- [Metformin co-treated with the compound] results in decreased expression of SLC10A1 protein (PMID 34058177)
- pregna-4,17-diene-3,16-dione inhibits the reaction [alisol B 23-acetate promotes the reaction [the compound results in decreased expression of SLC10A1 mRNA]] (PMID 26040663)
- pregna-4,17-diene-3,16-dione inhibits the reaction [the compound results in decreased expression of SLC10A1 mRNA] (PMID 26040663)
- SRT1720 inhibits the reaction [the compound results in decreased expression of SLC10A1 mRNA] (PMID 27818225)
- Metformin inhibits the reaction [the compound results in decreased expression of SLC10A2 protein] (PMID 34058177)
- [Tetrachlorodibenzodioxin co-treated with the compound] results in increased expression of SLC11A2 mRNA (PMID 17942748)
- [Tetrachlorodibenzodioxin co-treated with the compound] results in increased expression of SLC13A3 mRNA (PMID 17942748)
- [Tetrachlorodibenzodioxin co-treated with the compound] results in increased expression of SLC15A4 mRNA (PMID 17942748)
- [Tetrachlorodibenzodioxin co-treated with the compound] results in increased expression of SLC16A1 mRNA (PMID 17942748)
- [Tetrachlorodibenzodioxin co-treated with the compound] results in increased expression of SLC16A3 mRNA (PMID 17942748)
- [Tetrachlorodibenzodioxin co-treated with the compound] results in increased expression of SLC19A1 mRNA (PMID 17942748)
- [Tetrachlorodibenzodioxin co-treated with the compound] results in increased expression of SLC1A1 mRNA (PMID 17942748)
- [Tetrachlorodibenzodioxin co-treated with the compound] results in increased expression of SLC1A2 mRNA (PMID 17942748)
- [Tetrachlorodibenzodioxin co-treated with the compound] results in increased expression of SLC1A4 mRNA (PMID 17942748)
- [Tetrachlorodibenzodioxin co-treated with the compound] results in increased expression of SLC1A6 mRNA (PMID 17942748)
- [Tetrachlorodibenzodioxin co-treated with the compound] results in increased expression of SLC20A1 mRNA (PMID 17942748)
- [Tetrachlorodibenzodioxin co-treated with the compound] results in increased expression of SLC20A2 mRNA (PMID 17942748)
- [Tetrachlorodibenzodioxin co-treated with the compound] results in decreased expression of SLC22A1 mRNA (PMID 17942748)
- [Tetrachlorodibenzodioxin co-treated with the compound] results in increased expression of SLC22A13 mRNA (PMID 17942748)
- [Tetrachlorodibenzodioxin co-treated with the compound] results in increased expression of SLC22A17 mRNA (PMID 17942748)
- [Tetrachlorodibenzodioxin co-treated with the compound] results in increased expression of SLC22A21 mRNA (PMID 17942748)
- [Tetrachlorodibenzodioxin co-treated with the compound] results in increased expression of SLC23A2 mRNA (PMID 17942748)
- [Tetrachlorodibenzodioxin co-treated with the compound] results in increased expression of SLC25A10 mRNA (PMID 17942748)
- [Tetrachlorodibenzodioxin co-treated with the compound] results in increased expression of SLC25A12 mRNA (PMID 17942748)
- [Tetrachlorodibenzodioxin co-treated with the compound] results in increased expression of SLC25A13 mRNA (PMID 17942748)
- [Tetrachlorodibenzodioxin co-treated with the compound] results in increased expression of SLC25A14 mRNA (PMID 17942748)
- [Tetrachlorodibenzodioxin co-treated with the compound] results in increased expression of SLC25A19 mRNA (PMID 17942748)
- [Tetrachlorodibenzodioxin co-treated with the compound] results in increased expression of SLC25A25 mRNA (PMID 17942748)
- [Tetrachlorodibenzodioxin co-treated with the compound] results in increased expression of SLC25A4 mRNA (PMID 17942748)
- Fulvestrant inhibits the reaction [the compound results in increased expression of SLC25A5 mRNA] (PMID 16467188)
- [Tetrachlorodibenzodioxin co-treated with the compound] results in increased expression of SLC25A5 mRNA (PMID 17942748)
- [Tetrachlorodibenzodioxin co-treated with the compound] results in increased expression of SLC26A2 mRNA (PMID 17942748)
- [Tetrachlorodibenzodioxin co-treated with the compound] results in increased expression of SLC26A4 mRNA (PMID 17942748)
- [Tetrachlorodibenzodioxin co-treated with the compound] results in increased expression of SLC27A5 mRNA (PMID 17942748)
- [Tetrachlorodibenzodioxin co-treated with the compound] results in increased expression of SLC29A1 mRNA (PMID 17942748)
- [Tetrachlorodibenzodioxin co-treated with the compound] results in increased expression of SLC2A1 mRNA (PMID 17942748)
- the compound promotes the reaction [[lard co-treated with Cholesterol co-treated with Sucrose] results in increased expression of SLC2A2 mRNA] (PMID 24440342)
- Streptozocin inhibits the reaction [the compound results in increased expression of SLC2A4 mRNA] (PMID 29935216)
- [Tetrachlorodibenzodioxin co-treated with the compound] results in increased expression of SLC30A1 mRNA (PMID 17942748)
- [Tetrachlorodibenzodioxin co-treated with the compound] results in increased expression of SLC30A5 mRNA (PMID 17942748)
- [Tetrachlorodibenzodioxin co-treated with the compound] results in increased expression of SLC30A6 mRNA (PMID 17942748)
- [Tetrachlorodibenzodioxin co-treated with the compound] results in increased expression of SLC31A1 mRNA (PMID 17942748)
- [Tetrachlorodibenzodioxin co-treated with the compound] results in increased expression of SLC34A3 mRNA (PMID 17942748)
- [Tetrachlorodibenzodioxin co-treated with the compound] results in increased expression of SLC35A4 mRNA (PMID 17942748)
- [Tetrachlorodibenzodioxin co-treated with the compound] results in increased expression of SLC35B1 mRNA (PMID 17942748)
- [Tetrachlorodibenzodioxin co-treated with the compound] results in increased expression of SLC35B4 mRNA (PMID 17942748)
- [Tetrachlorodibenzodioxin co-treated with the compound] results in increased expression of SLC35C2 mRNA (PMID 17942748)
- [Tetrachlorodibenzodioxin co-treated with the compound] results in increased expression of SLC35E3 mRNA (PMID 17942748)
- [Tetrachlorodibenzodioxin co-treated with the compound] results in increased expression of SLC36A2 mRNA (PMID 17942748)
- [Tetrachlorodibenzodioxin co-treated with the compound] results in increased expression of SLC37A4 mRNA (PMID 17942748)
- [Tetrachlorodibenzodioxin co-treated with the compound] results in increased expression of SLC38A3 mRNA (PMID 17942748)
- [Tetrachlorodibenzodioxin co-treated with the compound] results in decreased expression of SLC39A11 mRNA (PMID 17942748)
- [Tetrachlorodibenzodioxin co-treated with the compound] results in increased expression of SLC39A3 mRNA (PMID 17942748)
- [Tetrachlorodibenzodioxin co-treated with the compound] results in increased expression of SLC39A6 mRNA (PMID 17942748)
- [Tetrachlorodibenzodioxin co-treated with the compound] results in increased expression of SLC39A7 mRNA (PMID 17942748)
- [Tetrachlorodibenzodioxin co-treated with the compound] results in increased expression of SLC39A8 mRNA (PMID 17942748)
- [Tetrachlorodibenzodioxin co-treated with the compound] results in increased expression of SLC3A2 mRNA (PMID 17942748)
- [Tetrachlorodibenzodioxin co-treated with the compound] results in decreased expression of SLC43A1 mRNA (PMID 17942748)
- [Tetrachlorodibenzodioxin co-treated with the compound] results in increased expression of SLC45A3 mRNA (PMID 17942748)
- [Tetrachlorodibenzodioxin co-treated with the compound] results in increased expression of SLC49A4 mRNA (PMID 17942748)
- [Tetrachlorodibenzodioxin co-treated with the compound] results in increased expression of SLC66A1 mRNA (PMID 17942748)
- [Tetrachlorodibenzodioxin co-treated with the compound] results in increased expression of SLC6A13 mRNA (PMID 17942748)
- [Tetrachlorodibenzodioxin co-treated with the compound] results in decreased expression of SLC6A6 mRNA (PMID 17942748)
- [Tetrachlorodibenzodioxin co-treated with the compound] results in increased expression of SLC6A9 mRNA (PMID 17942748)
- [Tetrachlorodibenzodioxin co-treated with the compound] results in increased expression of SLC7A2 mRNA (PMID 17942748)
- [Tetrachlorodibenzodioxin co-treated with the compound] results in increased expression of SLC7A8 mRNA (PMID 17942748)
- [the compound co-treated with Metformin] results in decreased expression of SLCO1A4 mRNA (PMID 34058177)
- Digoxin inhibits the reaction [the compound results in decreased expression of SLCO1B2 mRNA] (PMID 36329302)
- SRT1720 inhibits the reaction [the compound results in decreased expression of SLCO1B2 mRNA] (PMID 27818225)
- [Tetrachlorodibenzodioxin co-treated with the compound] results in increased expression of SLCO4A1 mRNA (PMID 17942748)
- [Tetrachlorodibenzodioxin co-treated with the compound] results in increased expression of SLFN3 mRNA (PMID 17942748)
- [Ibuprofen co-treated with hydroxyibuprofen co-treated with Diclofenac co-treated with the compound] results in decreased expression of SLIRP mRNA (PMID 37844793)
- [Tetrachlorodibenzodioxin co-treated with the compound] results in increased expression of SLK mRNA (PMID 17942748)
- [Tetrachlorodibenzodioxin co-treated with the compound] results in increased expression of SLPI mRNA (PMID 17942748)
- [Tetrachlorodibenzodioxin co-treated with the compound] results in increased expression of SMAD1 mRNA (PMID 17942748)
- [Tetrachlorodibenzodioxin co-treated with the compound] results in increased expression of SMAD2 mRNA (PMID 17942748)
- [Tetrachlorodibenzodioxin co-treated with the compound] results in decreased expression of SMAD3 mRNA (PMID 17942748)
- [Tetrachlorodibenzodioxin co-treated with the compound] results in increased expression of SMAD4 mRNA (PMID 17942748)
- [Tetrachlorodibenzodioxin co-treated with the compound] results in increased expression of SMARCA2 mRNA (PMID 17942748)
- [Tetrachlorodibenzodioxin co-treated with the compound] results in increased expression of SMARCA4 mRNA (PMID 17942748)
- [Tetrachlorodibenzodioxin co-treated with the compound] results in increased expression of SMARCA5 mRNA (PMID 17942748)
- [Tetrachlorodibenzodioxin co-treated with the compound] results in increased expression of SMARCAD1 mRNA (PMID 17942748)
- [Tetrachlorodibenzodioxin co-treated with the compound] results in increased expression of SMARCC1 mRNA (PMID 17942748)
- [Tetrachlorodibenzodioxin co-treated with the compound] results in increased expression of SMARCD1 mRNA (PMID 17942748)
- [Tetrachlorodibenzodioxin co-treated with the compound] results in increased expression of SMARCD2 mRNA (PMID 17942748)
- [Tetrachlorodibenzodioxin co-treated with the compound] results in increased expression of SMARCE1 mRNA (PMID 17942748)
- [Tetrachlorodibenzodioxin co-treated with the compound] results in increased expression of SMC1A mRNA (PMID 17942748)
- [Tetrachlorodibenzodioxin co-treated with the compound] results in increased expression of SMC1B mRNA (PMID 17942748)
- [Tetrachlorodibenzodioxin co-treated with the compound] results in increased expression of SMC2 mRNA (PMID 17942748)
- [Tetrachlorodibenzodioxin co-treated with the compound] results in increased expression of SMFN mRNA (PMID 17942748)
- [Tetrachlorodibenzodioxin co-treated with the compound] results in increased expression of SMN1 mRNA (PMID 17942748)
- [Tetrachlorodibenzodioxin co-treated with the compound] results in increased expression of SMNDC1 mRNA (PMID 17942748)
- [Tetrachlorodibenzodioxin co-treated with the compound] results in increased expression of SMPDL3A mRNA (PMID 17942748)
- [Tetrachlorodibenzodioxin co-treated with the compound] results in increased expression of SMPDL3B mRNA (PMID 17942748)
- [Tetrachlorodibenzodioxin co-treated with the compound] results in decreased expression of SMTN mRNA (PMID 17942748)
- [Tetrachlorodibenzodioxin co-treated with the compound] results in increased expression of SMU1 mRNA (PMID 17942748)
- [Tetrachlorodibenzodioxin co-treated with the compound] results in increased expression of SMYD4 mRNA (PMID 17942748)
- [Tetrachlorodibenzodioxin co-treated with the compound] results in increased expression of SMYD5 mRNA (PMID 17942748)
- [Tetrachlorodibenzodioxin co-treated with the compound] results in increased expression of SNAP29 mRNA (PMID 17942748)
- [Tetrachlorodibenzodioxin co-treated with the compound] results in decreased expression of SNAPC2 mRNA (PMID 17942748)
- [Tetrachlorodibenzodioxin co-treated with the compound] results in increased expression of SNCG mRNA (PMID 17942748)
- [Tetrachlorodibenzodioxin co-treated with the compound] results in increased expression of SNRK mRNA (PMID 17942748)
- [Tetrachlorodibenzodioxin co-treated with the compound] results in increased expression of SNRPA mRNA (PMID 17942748)
- [Tetrachlorodibenzodioxin co-treated with the compound] results in increased expression of SNRPA1 mRNA (PMID 17942748)
- [Tetrachlorodibenzodioxin co-treated with the compound] results in increased expression of SNRPB mRNA (PMID 17942748)
- [Tetrachlorodibenzodioxin co-treated with the compound] results in increased expression of SNRPC mRNA (PMID 17942748)
- [Tetrachlorodibenzodioxin co-treated with the compound] results in increased expression of SNRPD1 mRNA (PMID 17942748)
- [Tetrachlorodibenzodioxin co-treated with the compound] results in increased expression of SNRPE mRNA (PMID 17942748)
- [Tetrachlorodibenzodioxin co-treated with the compound] results in increased expression of SNU13 mRNA (PMID 17942748)
- [Tetrachlorodibenzodioxin co-treated with the compound] results in increased expression of SNUPN mRNA (PMID 17942748)
- [Tetrachlorodibenzodioxin co-treated with the compound] results in increased expression of SNX1 mRNA (PMID 17942748)
- [Tetrachlorodibenzodioxin co-treated with the compound] results in increased expression of SNX11 mRNA (PMID 17942748)
- [Tetrachlorodibenzodioxin co-treated with the compound] results in increased expression of SNX12 mRNA (PMID 17942748)
- [Tetrachlorodibenzodioxin co-treated with the compound] results in increased expression of SNX13 mRNA (PMID 17942748)
- [Tetrachlorodibenzodioxin co-treated with the compound] results in increased expression of SNX16 mRNA (PMID 17942748)
- [Tetrachlorodibenzodioxin co-treated with the compound] results in increased expression of SNX2 mRNA (PMID 17942748)
- [Tetrachlorodibenzodioxin co-treated with the compound] results in increased expression of SNX3 mRNA (PMID 17942748)
- [Tetrachlorodibenzodioxin co-treated with the compound] results in increased expression of SNX4 mRNA (PMID 17942748)
- [Tetrachlorodibenzodioxin co-treated with the compound] results in increased expression of SNX5 mRNA (PMID 17942748)
- [Tetrachlorodibenzodioxin co-treated with the compound] results in increased expression of SOCS1 mRNA (PMID 17942748)
- [Tetrachlorodibenzodioxin co-treated with the compound] results in increased expression of SOCS5 mRNA (PMID 17942748)
- [Tetrachlorodibenzodioxin co-treated with the compound] results in increased expression of SOCS6 mRNA (PMID 17942748)
- [Tetrachlorodibenzodioxin co-treated with the compound] results in increased expression of SOD2 mRNA (PMID 17942748)
- [Tetrachlorodibenzodioxin co-treated with the compound] results in increased expression of SOD3 mRNA (PMID 17942748)
- [Tetrachlorodibenzodioxin co-treated with the compound] results in increased expression of SORBS3 mRNA (PMID 17942748)
- [Tetrachlorodibenzodioxin co-treated with the compound] results in increased expression of SORL1 mRNA (PMID 17942748)
- [Tetrachlorodibenzodioxin co-treated with the compound] results in increased expression of SOX4 mRNA (PMID 17942748)
- [Tetrachlorodibenzodioxin co-treated with the compound] results in increased expression of SOX5 mRNA (PMID 17942748)
- [Tetrachlorodibenzodioxin co-treated with the compound] results in increased expression of SOX6 mRNA (PMID 17942748)
- [Ibuprofen co-treated with hydroxyibuprofen co-treated with Diclofenac co-treated with the compound] results in decreased expression of SOX8 mRNA (PMID 37844793)
- [Tetrachlorodibenzodioxin co-treated with the compound] results in increased expression of SOX9 mRNA (PMID 17942748)
- [Tetrachlorodibenzodioxin co-treated with the compound] results in increased expression of SP3 mRNA (PMID 17942748)
- [Tetrachlorodibenzodioxin co-treated with the compound] results in increased expression of SPA17 mRNA (PMID 17942748)
- [Tetrachlorodibenzodioxin co-treated with the compound] results in increased expression of SPAG5 mRNA (PMID 17942748)
- [Tetrachlorodibenzodioxin co-treated with the compound] results in increased expression of SPARC mRNA (PMID 17942748)
- [Tetrachlorodibenzodioxin co-treated with the compound] results in increased expression of SPARCL1 mRNA (PMID 17942748)
- [Tetrachlorodibenzodioxin co-treated with the compound] results in increased expression of SPART mRNA (PMID 17942748)
- [Ibuprofen co-treated with hydroxyibuprofen co-treated with Diclofenac co-treated with the compound] results in decreased expression of SPATA17 mRNA (PMID 37844793)
- [Ibuprofen co-treated with hydroxyibuprofen co-treated with Diclofenac co-treated with the compound] results in decreased expression of SPATA19 mRNA (PMID 37844793)
- [Ibuprofen co-treated with hydroxyibuprofen co-treated with Diclofenac co-treated with the compound] results in decreased expression of SPATA25 mRNA (PMID 37844793)
- [Tetrachlorodibenzodioxin co-treated with the compound] results in increased expression of SPATA3 mRNA (PMID 17942748)
- [Tetrachlorodibenzodioxin co-treated with the compound] results in increased expression of SPDEF mRNA (PMID 17942748)
- [Tetrachlorodibenzodioxin co-treated with the compound] results in increased expression of SPEG mRNA (PMID 17942748)
- [Ibuprofen co-treated with hydroxyibuprofen co-treated with Diclofenac co-treated with the compound] results in decreased expression of SPEM1 mRNA (PMID 37844793)
- [Tetrachlorodibenzodioxin co-treated with the compound] results in increased expression of SPG7 mRNA (PMID 17942748)
- [Ibuprofen co-treated with hydroxyibuprofen co-treated with Diclofenac co-treated with the compound] results in decreased expression of SPINK2 mRNA (PMID 37844793)
- [Tetrachlorodibenzodioxin co-treated with the compound] results in decreased expression of SPOCK2 mRNA (PMID 17942748)
- [Tetrachlorodibenzodioxin co-treated with the compound] results in increased expression of SPON2 mRNA (PMID 17942748)
- [Tetrachlorodibenzodioxin co-treated with the compound] results in increased expression of SPP1 mRNA (PMID 17942748)
- [Tetrachlorodibenzodioxin co-treated with the compound] results in increased expression of SPRR2A mRNA (PMID 17942748)
- [Tetrachlorodibenzodioxin co-treated with the compound] results in decreased expression of SPRR2D mRNA (PMID 17942748)
- [Tetrachlorodibenzodioxin co-treated with the compound] results in increased expression of SPSB2 mRNA (PMID 17942748)
- [Tetrachlorodibenzodioxin co-treated with the compound] results in increased expression of SPSB3 mRNA (PMID 17942748)
- [Tetrachlorodibenzodioxin co-treated with the compound] results in decreased expression of SPTBN1 mRNA (PMID 17942748)
- [Tetrachlorodibenzodioxin co-treated with the compound] results in increased expression of SQLE mRNA (PMID 17942748)
- [Tetrachlorodibenzodioxin co-treated with the compound] results in increased expression of SQSTM1 mRNA (PMID 17942748)
- [Tetrachlorodibenzodioxin co-treated with the compound] results in increased expression of SRA1 mRNA (PMID 17942748)
- [Tetrachlorodibenzodioxin co-treated with the compound] results in increased expression of SRD5A3 mRNA (PMID 17942748)
- [lard co-treated with Cholesterol co-treated with Sucrose co-treated with the compound] results in increased expression of SREBF1 mRNA (PMID 24440342)
- [Tetrachlorodibenzodioxin co-treated with the compound] results in increased expression of SRM mRNA (PMID 17942748)
- [Tetrachlorodibenzodioxin co-treated with the compound] results in increased expression of SRP19 mRNA (PMID 17942748)
- [Tetrachlorodibenzodioxin co-treated with the compound] results in increased expression of SRP54 mRNA (PMID 17942748)
- [Tetrachlorodibenzodioxin co-treated with the compound] results in increased expression of SRP68 mRNA (PMID 17942748)
- [Tetrachlorodibenzodioxin co-treated with the compound] results in increased expression of SRP9 mRNA (PMID 17942748)
- [Tetrachlorodibenzodioxin co-treated with the compound] results in increased expression of SRPK3 mRNA (PMID 17942748)
- [Tetrachlorodibenzodioxin co-treated with the compound] results in increased expression of SRPRA mRNA (PMID 17942748)
- [Tetrachlorodibenzodioxin co-treated with the compound] results in increased expression of SRPRB mRNA (PMID 17942748)
- [Tetrachlorodibenzodioxin co-treated with the compound] results in increased expression of SRPX2 mRNA (PMID 17942748)
- [Tetrachlorodibenzodioxin co-treated with the compound] results in increased expression of SRSF4 mRNA (PMID 17942748)
- [Tetrachlorodibenzodioxin co-treated with the compound] results in increased expression of SRSF6 mRNA (PMID 17942748)
- [Tetrachlorodibenzodioxin co-treated with the compound] results in increased expression of SRSF9 mRNA (PMID 17942748)
- [Tetrachlorodibenzodioxin co-treated with the compound] results in increased expression of SRXN1 mRNA (PMID 17942748)
- [Tetrachlorodibenzodioxin co-treated with the compound] results in increased expression of SSBP2 mRNA (PMID 17942748)
- [Tetrachlorodibenzodioxin co-treated with the compound] results in increased expression of SSR2 mRNA (PMID 17942748)
- [Tetrachlorodibenzodioxin co-treated with the compound] results in increased expression of SSR4 mRNA (PMID 17942748)
- [Tetrachlorodibenzodioxin co-treated with the compound] results in increased expression of SSRP1 mRNA (PMID 17942748)
- [Tetrachlorodibenzodioxin co-treated with the compound] results in increased expression of SST mRNA (PMID 17942748)
- [Tetrachlorodibenzodioxin co-treated with the compound] results in increased expression of SSTR2 mRNA (PMID 17942748)
- [Tetrachlorodibenzodioxin co-treated with the compound] results in increased expression of SSX2IP mRNA (PMID 17942748)
- [Tetrachlorodibenzodioxin co-treated with the compound] results in increased expression of ST13 mRNA (PMID 17942748)
- [Tetrachlorodibenzodioxin co-treated with the compound] results in increased expression of ST3GAL3 mRNA (PMID 17942748)
- [Tetrachlorodibenzodioxin co-treated with the compound] results in increased expression of ST6GALNAC4 mRNA (PMID 17942748)
- [Tetrachlorodibenzodioxin co-treated with the compound] results in increased expression of ST8SIA5 mRNA (PMID 17942748)
- [Tetrachlorodibenzodioxin co-treated with the compound] results in increased expression of STAG1 mRNA (PMID 17942748)
- [Tetrachlorodibenzodioxin co-treated with the compound] results in increased expression of STAG3 mRNA (PMID 17942748)
- [Tetrachlorodibenzodioxin co-treated with the compound] results in increased expression of STAMBP mRNA (PMID 17942748)
- [Tetrachlorodibenzodioxin co-treated with the compound] results in increased expression of STARD10 mRNA (PMID 17942748)
- [Tetrachlorodibenzodioxin co-treated with the compound] results in increased expression of STARD6 mRNA (PMID 17942748)

Compound: Ethinyl Estradiol (MeSH D004997)
